MNXR149954: 17-O-acetylajmaline O-acetylhydrolase

Reaction: ajmaline + H(+) + acetate = 17-O-acetylajmaline + H2O
Mass and charge balanced.
Compounds:
- ajmaline (MNXM1105863; chebi:58567), C20H27N2O2, charge 1, SMILES CC[C@H]1[C@@H]2C[C@H]3[C@@H]4N(C)C5=C(C=CC=C5)[C@]45C[C@@H](C2[C@H]5O)[NH+]3[C@@H]1O
- H(+) (MNXM1; mnx:PROTON), H, charge 1, SMILES [H+]
- acetate (MNXM26; chebi:30089), C2H3O2, charge -1, SMILES CC(=O)[O-]
- 17-O-acetylajmaline (MNXM1371713; chebi:58679), C22H29N2O3, charge 1, SMILES CC[C@H]1[C@@H]2C[C@H]3[C@@H]4N(C)C5=C(C=CC=C5)[C@]45C[C@@H](C2[C@H]5OC(C)=O)[NH+]3[C@@H]1O
- H2O (WATER; mnx:WATER), H2O, charge 0, SMILES [H]O[H]
EC numbers: 3.1.1.80 (acetylajmaline esterase)

The same reaction in each source database:
- KEGG R07513 (17-O-acetylajmaline O-acetylhydrolase): 17-O-Acetylajmaline + H2O <=> Ajmaline + Acetate
- Rhea 22124: 17-O-acetylajmaline + H2O = ajmaline + acetate + H(+)
